MNXR148264: Vitamin D3 25-hydroxylase

Reaction: calciol + H(+) + O2 + NADPH = calcidiol + NADP(+) + H2O
Mass and charge balanced.
EC numbers: 1.14.13.159 (Transferred entry: 1.14.14.24); 1.14.14.24 (vitamin D 25-hydroxylase); 1.14.15.15 (cholestanetriol 26-monooxygenase)

The same reaction in each source database:
- BiGG CYP2R1 (Vitamin D3 25-hydroxylase): H2O H2O + Nicotinamide adenine dinucleotide phosphate + 25-Hydroxyvitamin D3 = H+ + Nicotinamide adenine dinucleotide phosphate - reduced + O2 O2 + Calciol; (+)-Vitamin D3
- BiGG VITD3Hm (Vitamin D-25-hydroxylase (D3)): H2O H2O + Nicotinamide adenine dinucleotide phosphate + 25-Hydroxyvitamin D3 = H+ + Nicotinamide adenine dinucleotide phosphate - reduced + O2 O2 + Calciol; (+)-Vitamin D3
- SABIO-RK 12139: H+ + NADPH + O2 + Vitamin D3 = H2O + NADP+ + Calcidiol
- ModelSEED rxn39409 (calciol,NADPH:oxygen oxidoreductase (25-hydroxylating)): H2O + NADP + Calcidiol = NADPH + O2 + H+ + Vitamin D3
- VMH RE1303C: O2 + h + Nicotinamide adenine dinucleotide phosphate - reduced + calciol => Water + calcidiol + Nicotinamide adenine dinucleotide phosphate
- VMH VITD3Hm: O2 + h + Nicotinamide adenine dinucleotide phosphate - reduced + calciol => Water + Nicotinamide adenine dinucleotide phosphate + calcidiol
